Cell autophagy/lysosomal and Ca2+-dependent protein degradation pathways, ER stress and mitochondrial dysfunction are involved in muscle protein degradation in cancer cachexia
Molecular mechanisms of cancer cachexia-induced muscle atrophy. Wei Yang, et al. Mol Med Rep. 2020 Dec;22(6):4967-4980. PMC7646947, F2

Cell autophagy/lysosomal and Ca2+-dependent protein degradation pathways, ER stress and mitochondrial dysfunction are involved in muscle protein degradation in cancer cachexia. In cancer cachexia, increased activin A expression activates the IL-6 signaling pathway, and oxidative stress induces activation of the p38 MAPK signaling pathway, resulting in autophagy and protein degradation. The overexpression of Ca2+-dependent proteases (calpains) activates the Ca2+-dependent proteolysis system, resulting in increased protein degradation. In addition, the ER manages such stress by initiating the UPR, which is controlled by three transmembrane proteins, namely, PERK, IRE1 and ATF6. Optimal activation of NF-κB during ER stress requires inputs from both IRE1 and PERK activities, and ATF6 may interact with protein degradation pathways, such as the UPS. Moreover, local mitochondrial degeneration in the muscle activates the UPS, which results in protein degradation. R, receptor; PERK, protein kinase-like ER eukaryotic translation initiation factor 2α kinase; ER, endoplasmic reticulum; UPR, unfolded protein response; IRE1, inositol-requiring protein; ATF6, activating transcription factor 6; UPS, ubiquitin-proteasome system.
